# MMUT
Type: protein
Organism: Homo sapiens
Identifier: P22033
Protein name: Methylmalonyl-CoA mutase, mitochondrial

Targets:
MMUT up-regulates the quantity of succinyl-CoA(5-) (small molecule) by chemical modification. PMID 1978672
MMUT down-regulates the quantity of (S)-methylmalonyl-CoA(5-) (small molecule) by chemical modification. PMID 1978672